# S-adenosyl-L-methionine:emodin 8-O-methyltransferase
KEGG reaction R10472

## Equation
S-Adenosyl-L-methionine + Emodin <=> S-Adenosyl-L-homocysteine + Questin

## Compounds
* S-Adenosyl-L-methionine (C00019, C15H22N6O5S)
* S-Adenosyl-L-homocysteine (C00021, C14H20N6O5S)
* Questin (C01448, C16H12O5)
* Emodin (C10343, C15H10O5)

## Substrate-product pairs
* S-Adenosyl-L-methionine / S-Adenosyl-L-homocysteine (RC00003)
* Questin / Emodin (RC00392)

## Enzymes
* emodin O-methyltransferase (EC 2.1.1.283)

## Cross-references
* RHEA: 36646
